Relations of Homo sapiens GRPEL2-AS1 in Comparative Toxicogenomics Database, through Pathway Commons

GRPEL2-AS1 is affected by Lactic Acid [PMID 30851411]; leflunomide [PMID 28988120].